Pathway figure: Cohesin regulates expression of genes that control differentiation, morphogenesis, proliferation, and pluripotency
Paper: Cohesin: genomic insights into controlling gene transcription and development. Dale Dorsett. Curr Opin Genet Dev. ;21(2):199-206. PMC3070859, F1
Candidate Drosophila melanogaster genes, from OCR of the figure and alias matching: Myc, SMC3, SMC1, Nipped-B, SA1, sa
Candidate Homo sapiens genes, from OCR of the figure and alias matching: MYC, NANOG, NIPBL, STAG2
Candidate Mus musculus genes, from OCR of the figure and alias matching: Myc, Smc3, Nanog, Rad21, Nipbl, Stag2

Caption: Cohesin regulates expression of genes that control differentiation, morphogenesis, proliferation, and pluripotency. The cohesin complex consists of the Smc1, Smc3, Rad21 and Stromalin (SA)/Stag2 subunits []. Cohesin is thought to bind by encircling DNA, and binding requires the Nipped-B/NIPBL – Mau-2 complex, and ATPase activity in the Smc1 and Smc3 head domains that interact with Rad21. Both the genes that increase or decrease in expression with reduced Nipped-B/NIPBL or cohesin activity are enriched for cohesin-binding genes, indicating that cohesin both represses and facilitates transcription. Developmental processes are the top gene ontology categories for genes that increase in expression when cohesin or Nipped-B/NIPBL activity is reduced in Drosophila cells derived from central nervous system [], and mouse embryonic stem cells []. The majority of the genes that show the largest increases in expression are bivalent, with both histone H3 lysine 4 and lysine 27 trimethylation, indicating that they are also partially repressed by Polycomb group silencing proteins. Cohesin directly promotes expression of genes in the ecdysone steroid hormone signaling pathway in salivary glands and the mushroom body γ neuron [,,] and the estrogen pathway in human breast cancer cells []. Nipped-B/NIPBL and cohesin also directly facilitate expression of myc genes, which promote protein synthesis and cell proliferation in all species examined [,,,,,,], and pluripotency genes in mouse embryonic stem cells [].
